Protein: TBL1X (transducin beta like 1 X-linked)
Species: Homo sapiens
Database: PhosphoSitePlus regulatory sites
Protein type: Nuclear receptor co-regulator; Transcription, coactivator/corepressor
UniProt: O60907

Modified sites with a known effect (1):
- K560 sumoylation: CWNARGDkVGASASD | function: acetylation; molecular association, regulation | process: carcinogenesis, induced; cell growth, induced; transcription, induced; signaling pathway regulation | protein binding: TCF4 (induced); SMRT (disrupted); N-CoR1 (disrupted); HDAC3 (disrupted); CTNNB1 (induced) | other binding: DNA (induced) | note: TCF4 was bound to TBL1X but not TBL1XR1, sumoylation enhances the recruitment to Wnt target gene promoters, activates Wnt signaling pathway ; induces histone acetylation | PMID 21777810; 27129164
